Candidate Homo sapiens genes, from OCR of the figure and alias matching: SLC2A4, IARS1, IRS1, IRS2, IRS4, PIK3CA, PIK3CB, PIK3CD, PIK3CG, PIK3R3, PIK3R4, PIK3R5, PIK3R6, PIK3R1, PIK3R2, PDK1, PDK2, PDK3, PDK4, PDPK1, EPHB2, MAPK1, MAPK3, GSK3A, GSK3B, MAPK11, MAPK12, MAPK13, MAPK14, MAPK8, MAPK9, MAPK10

Caption: The hypoglycemic function of bioactive polysaccharides on the insulin signaling pathway. IRS, insulin receptor substrate; PI3K, phosphoinositide 3-kinase; PDK1/2, phosphoinositide-dependent protein kinase 1 and 2; AKT, serine/threonine-specific protein kinase; GSK-3, glycogen synthase kinase-3; GLUT4, glucose transporter type 4; ERK, extracellular-signal-regulated kinase; MAPK, mitogen-activated protein kinase.
Paper: Beyond cellulose: pharmaceutical potential for bioactive plant polysaccharides in treating disease and gut dysbiosis. Yuanlin Niu, et al. Front Microbiol. 2023;14:1183130. PMC10244522, F3
Pathway figure: Beyond cellulose: pharmaceutical potential for bioactive plant polysaccharides in treating disease and gut dysbiosis
